MNXR168799: reaction in the MetaNetX namespace

Reaction: (2E)-nonenoyl-CoA (MNXM1101923) = (3E)-nonenoyl-CoA (MNXM149414)
Mass and charge balanced.
Compounds:
- (2E)-nonenoyl-CoA (MNXM1101923; chebi:76292), C30H46N7O17P3S, charge -4, SMILES CCCCCC/C=C/C(=O)SCCNC(=O)CCNC(=O)[C@H](O)C(C)(C)COP(=O)([O-])OP(=O)([O-])OC[C@H]1O[C@@H](N2C=NC3=C2N=CN=C3N)[C@H](O)[C@@H]1OP(=O)([O-])[O-]
- (3E)-nonenoyl-CoA (MNXM149414; chebi:85655), C30H46N7O17P3S, charge -4, SMILES CCCCC/C=C/CC(=O)SCCNC(=O)CCNC(=O)[C@H](O)C(C)(C)COP(=O)([O-])OP(=O)([O-])OC[C@H]1O[C@@H](N2C=NC3=C2N=CN=C3N)[C@H](O)[C@@H]1OP(=O)([O-])[O-]

The same reaction in each source database:
- Rhea 46068: (3E)-nonenoyl-CoA = (2E)-nonenoyl-CoA
